Arabidopsis thaliana: enzymatic reactions outside pathways, EC 3.2 (part 1 of 2)

Source: AraCyc

Reactions (part 1 of 2):
- 5'-deoxyadenosine + H2O => 5-deoxy-D-ribose + adenine (EC 3.2.2.9; RXN0-6550)
   enzyme: adenosylhomocysteine nucleosidase, encoded by AT4G28940, AT4G24340, AT4G24350
   enzyme: 5'-methylthioadenosine/S-adenosylhomocysteine nucleosidase 1, encoded by AT4G38800
   enzyme: methylthioadenosine nucleosidase, encoded by AT4G34840
- DNA with adenine:7,8-dihydro-8-oxoguanine mismatch + H2O => an apurinic site within DNA + adenine (EC 3.2.2.31; RXN0-2661)
   enzyme: adenine glycosylase, encoded by AT4G12740
- a high-mannose N-linked glycoprotein + H2O => a [protein]-N4-(N-acetyl-β-D-glucosaminyl)-L-asparagine + (mannosyl)ₙ-(1→4)-N-acetyl-D-glucosamine (EC 3.2.1.96; 3.2.1.96-RXN)
   enzyme: mannosyl-glycoprotein endo-beta-N-acetylglucosaminidase, encoded by AT3G24180, AT3G11040, AT3G61010, AT5G05460
- a 1,3-β-D-glucan + H2O => α-D-glucopyranose + a 1,3-β-D-glucan (EC 3.2.1.58; 3.2.1.58-RXN)
   enzyme: glucan 1,3-beta-glucosidase, encoded by AT5G20950, AT5G20340, AT3G47000, AT3G47010
- adenine4324 in 28S rRNA + H2O => a 28S rRNA containing an apurinic site + adenine (EC 3.2.2; RXN-15660)
   enzyme: enzyme, encoded by AT4G36945, AT5G12960, AT1G13680, AT3G49880, AT5G12950, AT5G67540, AT3G26380
- a α-D-mannosyl-(1->6)-β-D-mannosyl-(1->4)-N-acetyl-β-D-glucosaminyl-(1->4)-N-acetyl-β-D-glucosaminyl-[glycoprotein] + H2O => an N-acetyl-β-D-glucosaminyl-(1->4)-N-acetyl-β-D-glucosaminyl-[glycoprotein] + α-1,6-D mannobiose (EC 3.2.1.152; 3.2.1.152-RXN)
   enzyme: mannosylglycoprotein endo-beta-mannosidase, encoded by AT1G09010
- an α-D-galactoside + H2O => α-D-galactopyranose + a non galactosylated galactose acceptor (EC 3.2.1.22; RXN-12088)
   enzyme: alpha-galactosidase, encoded by AT5G08380, AT5G08370, AT3G56310
- an inulin + H2O => a fructooligosaccharide + D-fructofuranose (EC 3.2.1.7; 3.2.1.7-RXN)
   enzyme: inulinase, encoded by AT5G11920
- 4-methylumbelliferyl glucoside + H2O => 4-methylumbelliferone + D-glucopyranose (EC 3.2.1.21; RXN-10769)
   enzyme: scopolin β-glucosidase, encoded by AT3G09260; located in endoplasmic reticulum
   enzyme: 4-methylumbelliferyl-beta-D-glucopyranoside beta-glucosidase, encoded by BGLU44 (AT3G18080)
   enzyme: beta-glucosidase, encoded by AT1G66280, AT5G48175, AT1G66270
- lactose + H2O => β-D-galactopyranose + D-glucopyranose (EC 3.2.1.108; BETAGALACTOSID-RXN)
   enzyme: beta-galactosidase, encoded by AT5G63800
- a (1→4)-β-D-xylan + n H2O => α-D-xylopyranose (EC 3.2.1.177; RXN0-5001)
   enzyme: Alpha-xylosidase 1, encoded by AT1G68560
   enzyme: alpha-D-xyloside xylohydrolase, encoded by AT3G45940
- an α-D-mannoside + H2O => α-D-mannopyranose + a non glycosylated sugar acceptor (EC 3.2.1.24; 3.2.1.24-RXN)
   enzyme: alpha-mannosidase, encoded by AT5G13980, AT4G28025, AT3G26720, AT5G66150
   enzyme: alpha-mannosidase, encoded by AT5G14950; located in Golgi apparatus; evidence: PMID 16460512. Note: This golgi-localized a-mannosidase II (GMII) enzyme appears to be involved in the formation of complex N-glycans in Arabidopsis. A purified recombinant enzyme is able to catalyze the removal of α1,3- and α1,6-mannosyl residues from the α1,6-mannose branch of N-glycans in vitro and there is evidence from mutants lacking this enzyme that it performs the same function in planta [PMID 16460512].
- a xyloglucan + n H2O => n xyloglucan oligosaccharide (EC 3.2.1.151; 3.2.1.151-RXN)
   enzyme: xyloglucan-specific endo-beta-1,4-glucanase, encoded by AT1G03230, AT1G10550, AT5G19110, AT4G18990, AT5G19100, AT5G48430, AT5G54110, AT5G19120, AT4G14130, AT1G32170, AT2G36870, AT2G14620, AT1G03220, AT3G23730, AT5G65730, AT4G37800, AT4G28850
   enzyme: Probable xyloglucan endotransglucosylase/hydrolase protein 27, encoded by AT2G01850
   enzyme: Xyloglucan endotransglucosylase/hydrolase protein 31, encoded by AT3G44990
   enzyme: xyloglucan:xyloglucosyl transferase, encoded by AT1G14720
- a 1,4-α-D-glucan + n H2O => a 1,4-α-D-glucan + maltohexaose (EC 3.2.1.1; RXN0-5181)
   enzyme: alpha-amylase, encoded by AT4G25000, AT1G69830
- a maltooligosyl-trehalose + H2O => a maltodextrin + α,α-trehalose (EC 3.2.1.141; 3.2.1.141-RXN)
   enzyme: alpha-amylase, encoded by AT4G25000, AT1G69830
- β-D-cellobiose + H2O => 2 D-glucopyranose (EC 3.2.1.21; RXN-10773)
   enzyme: cellobiose glucosidase, encoded by BGLU44 (AT3G18080)
- a levan + n H2O => n fructooligosaccharide (EC 3.2.1.65; 3.2.1.65-RXN)
   enzyme: levanase, encoded by AT5G11920, AT1G55120
- 3'-dehydrolactose + H2O => 3-keto-β-D-galactose + D-glucopyranose (EC 3.2.1; KETOLACTOSE-RXN)
   enzyme: beta-galactosidase, encoded by AT4G35010, AT1G31740, AT2G16730, AT5G63800, AT5G56870, AT5G20710
- Man8GlcNAc2-[protein] (isomer 8A1,2,3B1,3) + 3 H2O => Man5GlcNAc2-[protein] (isomer 5A1,2) + 3 β-D-mannopyranose (EC 3.2.1.113; RXN-18910)
   enzyme: mannosyl-oligosaccharide 1,2-alpha-mannosidase, encoded by AT1G05820, AT1G30000, AT3G21160, AT1G51590
- a levan + H2O => D-fructofuranose + a levan (EC 3.2.1.154; 3.2.1.154-RXN)
   enzyme: levanase, encoded by AT5G11920, AT1G55120
- an N-acetyl-β-D-hexosaminide + H2O => an N-acetyl-β-D-hexosamine + an alcohol (EC 3.2.1.52; 3.2.1.52-RXN)
   enzyme: beta-N-acetylhexosaminidase, encoded by AT3G55260, AT1G65590, AT1G05590
- an α-L-fucoside + H2O => an alcohol + L-fucopyranose (EC 3.2.1.51; ALPHA-L-FUCOSIDASE-RXN)
   enzyme: alpha-L-fucosidase, encoded by AT3G26430, AT1G09390, AT1G54790, AT3G62280, AT3G05180
   enzyme: α-fucosidase, encoded by FXG1 (AT1G67830); evidence: PMID 16267099, 11788770. Note: The Arabidopsis thaliana gene FXG1 encodes a protein with α-fucosidase activity. The protein was heterologously expressed in Pichia pastoris where its activity was assessed on 2'-fucosyl-lactitol. AtFXG1 was able to remove the t-fucosyl residues of XXFG xyloglucan oligosaccharides [PMID 11788770].
   enzyme: GDSL esterase/lipase At5g14450, encoded by AT5G14450
   enzyme: 1,2-alpha-L-fucosidase, encoded by AT4G34260
   enzyme: GDSL esterase/lipase LIP-4, encoded by AT1G56670
   enzyme: α-fucosidase, encoded by FUC1 (AT2G28100); evidence: PMID 11788770. Note: The Arabidopsis thaliana gene FUC1 encodes a protein with α-fucosidase activity. The protein was heterologously expressed in Pichia pastoris where its activity was assessed on 2'-fucosyl-lactitol. AtFUC1 was not able to act on XXFG substrates, at least when heterologously expressed in Pichia pastoris. The enzyme has been postulated to act on fucosylated substrates other than xyloglucan oligosaccharides [PMID 11788770].
   enzyme: GDSL esterase/lipase At3g27950, encoded by AT3G27950
- a (1→3)-β-D-galactan + H2O => a (1→3)-β-D-galactan + D-galactopyranose (EC 3.2.1.145; 3.2.1.145-RXN)
   enzyme: galactan 1,3-beta-galactosidase, encoded by AT3G49880, AT5G67540
- a β-(1,4)-D-mannan + H2O => 2 β-(1,4)-mannan oligosaccharide (EC 3.2.1.78; 3.2.1.78-RXN)
   enzyme: mannan endo-1,4-beta-mannosidase, encoded by AT5G66460, AT5G01930, AT3G10900, AT3G10890, AT4G28320, AT3G30540, AT2G20680, AT1G02310
- a 1,4-α-D-glucan + H2O => a 1,4-α-D-glucan + β-maltose (EC 3.2.1.2; RXN-1827)
   enzyme: beta-amylase, encoded by AT2G45880, AT2G32290, AT5G45300, BAM2 (AT4G00490), AT5G18670, BAM1 (AT3G23920), BAM5 (AT4G15210)
   enzyme: 1,4-a-D-glucan maltohydrolase, encoded by BAM3 (AT4G17090); located in chloroplast stroma; evidence: PMID 17631522, 18390594, 10652124, 20192737. Note: β-amylase 3 (BAM3 / ct-BMY) is an exohydrolase which hydrolyzes the α-(1->4) glucosidic linkages of starch. It removes maltose units sequentially. BAM3 from Arabidopsis was the first leaf chloroplast β-amylase characterized. BAM3 expressed in E. coli has β-amylase activity [PMID 10652124, 18390594] and bam3 Arabidopsis mutants have reduced β-amylase activity and elevated starch levels [PMID 18390594]. In addition, recombinant BAM3 is imported into the stroma of pea chloroplasts and a GFP-tagged version of BAM3 accumulates in Arabidopsis chloroplasts in vivo [PMID 10652124]. In starch degradation, the presumed substrate for BAM3 is the exposed linear end of an amylopectin chain that has at least 4 glucose units, all of which are unphosphorylated. However, upstream of this exposed linear end there may still be phosphate groups and α-1,6-branch points in the amylopectin [PMID 20192737]. BAM3 may then also act on the long-linear chains of maltose once they have been released from the starch granule by the activity of glucan phosphatase
- a homogalacturonan + H2O => a homogalacturonan + a homogalacturonan (EC 3.2.1.15; RXN-2103)
   enzyme: endo-polygalacturonase, encoded by AT1G60590, AT3G26610, AT2G43860, AT4G35670, AT3G42950, AT5G39910, AT5G48140, AT1G78400, AT1G05650, AT1G17150, AT5G44840, AT1G80170, AT4G23820, AT1G48100, AT5G12940, AT2G15470, AT3G07830, AT1G33590, AT4G20040, AT1G23460, AT3G57510, AT2G43880, AT5G14650, AT4G01890, AT4G32380, AT4G13760, AT3G07840, AT5G27530, AT2G15460, AT3G07820, AT5G44830, AT2G26620, AT5G17200, AT2G15450, AT1G05660, AT3G15720, AT1G70500, AT1G65570, AT4G32370, AT1G43080, AT3G07970, AT1G80140, AT1G10640, AT1G43090, AT1G02460, AT1G56710, AT4G32375, AT3G20820, AT2G43870, AT2G41850, AT2G43890, AT3G59850
   enzyme: polygalacturonase, encoded by QRT3 (AT4G20050)
- H2O + NAD+ => H+ + ADP-D-ribose + nicotinamide (EC 3.2.2.6; NADNUCLEOSID-RXN)
   enzyme: ADP-ribosyl cyclase/cyclic ADP-ribose hydrolase, encoded by AT5G49140, AT5G11250, AT4G16890, AT5G45220, AT4G16950, AT5G44900, AT5G18360, AT1G72840, AT4G19910, AT1G17615, AT4G16960, AT1G63870, AT3G04210, AT4G00155, AT5G18350, AT4G23510, AT1G72910, AT4G16920, AT5G38340, AT4G08450, AT5G45230, AT1G72940, AT3G51570, AT5G41540, AT4G19500, AT1G72850, AT4G19470, AT5G41740, AT1G31540, AT5G44910, AT1G61105, AT5G46500, AT4G16957, AT5G17970, AT1G57630, AT5G46450, AT1G27170, AT1G65850, AT5G46260, AT1G72950, AT4G16930, AT1G57830, AT1G63750, AT5G38344, AT2G16870, AT4G19530, AT1G72890, AT5G46270, AT1G56540, AT5G45000, AT5G44920, AT4G16857, AT1G63740, AT1G27180, AT4G16990, AT2G03300, AT5G46510, AT3G44670, AT4G36150, AT3G25510, AT4G09360, AT4G19510, AT1G51270, AT5G41550, AT5G48770, AT4G12010, AT5G46520, AT5G38850, AT5G45070, AT1G72930, AT5G48780, AT5G36930, AT3G04220, AT5G18370, AT1G69550, AT5G22690, AT3G25505, AT1G57650, AT1G17610, AT1G63730, AT4G11340, AT4G23515, AT1G66090, AT1G47370, AT4G16900, AT2G14080, AT4G16880, AT1G65390, AT4G04110, AT5G46490, AT1G72860, AT2G20142, AT1G17600, AT4G16860, AT5G45250, AT5G46470, AT1G56520, AT1G09665, AT2G32140, AT4G09435, AT4G19920, AT5G58120, AT5G51630, AT5G45060, AT3G44400, AT2G03030, AT1G56510, AT5G40910, AT4G09430, AT5G17880, AT3G44480, AT5G40090, AT3G44630, AT4G19925, AT5G44510, AT1G57670, AT5G40100, AT5G17680, AT5G45200, AT4G09420, AT4G14370, AT1G63860, AT1G72870, AT1G60320, AT2G17055, AT4G12020, AT5G40060, AT1G52900, AT4G16940, AT5G45080, AT5G38350, AT5G41750, AT4G11170, AT5G44870, AT1G57850, AT5G45090, AT2G17060, AT1G72900, AT1G72920, AT1G64070, AT1G63880
- H2O + methyl-2-α-L-fucopyranosyl-β-D-galactoside => L-fucopyranose + methyl-β-D-galactoside (EC 3.2.1.63; 12-ALPHA-L-FUCOSIDASE-RXN)
   enzyme: 1,2-alpha-L-fucosidase, encoded by AT4G34260
- baicalin + H2O => baicalein + D-glucopyranuronate (EC 3.2.1.167; RXN-11760)
   enzyme: baicalin-beta-D-glucuronidase, encoded by AT5G61250, AT5G34940, AT5G07830
- a fructan + H2O => β-D-fructofuranose + a fructan (EC 3.2.1.80; 3.2.1.80-RXN)
   enzyme: Beta-fructofuranosidase, insoluble isoenzyme CWINV6, encoded by AT5G11920
   enzyme: Beta-fructofuranosidase, insoluble isoenzyme CWINV3, encoded by AT1G55120
- a homogalacturonan + H2O => a homogalacturonan + D-galactopyranuronate (EC 3.2.1.67; GALACTURAN-14-ALPHA-GALACTURONIDASE-RXN)
   enzyme: galacturonan 1,4-alpha-galacturonidase, encoded by AT3G57790, AT2G40310, AT3G61490, AT3G16850, AT3G42950, AT2G23900, AT3G14040, AT5G48140, AT1G78400, AT1G17150, AT4G18180, AT3G07850, AT4G23820, AT2G15470, AT3G07830, AT4G23500, AT2G33160, AT1G19170, AT3G48950, AT1G02790, AT3G62110, AT4G01890, AT4G13760, AT1G43100, AT5G27530, AT2G15460, AT2G26620, AT2G15450, AT3G15720, AT1G43080, AT1G43090, AT1G56710, AT2G43870, AT3G06770, AT4G33440, AT5G41870, AT3G59850, AT5G49215
- a thioglucoside + H2O => a sugar + a thiol (EC 3.2.1.147; RXN-9946)
   enzyme: thioglucosidase, encoded by AT5G48375, AT1G51490, TGG4 (AT1G47600)
   enzyme: Myrosinase 5, encoded by TGG5 (AT1G51470)
   enzyme: thioglucosidase, encoded by TGG1 (AT5G26000), TGG2 (AT5G25980); evidence: PMID 16640593. Note: The Arabidopsis genome has a family of six myrosinase genes. Myrosinase function is only known for TGG1 and TGG2. TGG1 and TGG2 appear to be functionally redundant. Single mutation of either one of them does not show any difference from the wild type plants in glucosinolate breakdown, when induced by tissue damage. However, double mutant of TGG1 and TGG2 has undetectable myrosinase activity. The developmental decreases of glucosinolate during senescence and germination are independent of TGG1 and TGG2. The Arabidopsis TGG1 and TGG2 myrosinases are soluble proteins.
   enzyme: myrosinase, encoded by PEN2 (AT2G44490)
- sucrose 6G-phosphate + H2O => β-D-glucose 6-phosphate + β-D-fructofuranose (EC 3.2.1; 3.2.1.26-RXN)
   enzyme: beta-fructofuranosidase, encoded by AT3G13790
- a β-D-glucosyl-N-acylsphingosine + H2O => a sphingosine ceramide + D-glucopyranose (EC 3.2.1.45, 3.2.1.62; GLUCOSYLCERAMIDASE-RXN)
   enzyme: glucosylceramidase, encoded by AT3G24180, AT5G49900, AT1G33700, AT4G10060
- wogonin 7-O-β-D-glucuronate + H2O => wogonin + D-glucopyranuronate (EC 3.2.1.167; RXN-14062)
   enzyme: baicalin-beta-D-glucuronidase, encoded by AT5G61250, AT5G34940, AT5G07830
- an N-acetyl-α-D-glucosaminide + H2O => N-acetyl-α-D-glucosamine + a non glycosylated sugar acceptor (EC 3.2.1.50; 3.2.1.50-RXN)
   enzyme: alpha-N-acetylglucosaminidase, encoded by AT5G13690
- S-adenosyl-L-homocysteine + H2O => S-ribosyl-L-homocysteine + adenine (EC 3.2.2.9; ADENOSYLHOMOCYSTEINE-NUCLEOSIDASE-RXN)
   enzyme: adenosylhomocysteine nucleosidase, encoded by AT4G28940, AT4G24340, AT4G24350
   enzyme: 5'-methylthioadenosine/S-adenosylhomocysteine nucleosidase 1, encoded by AT4G38800
   enzyme: methylthioadenosine nucleosidase, encoded by AT4G34840
- H2O + a thioglucoside <=> a thiol + a sugar (EC 3.2.1.147; 3.2.1.147-RXN)
   enzyme: thioglucosidase, encoded by TGG1 (AT5G26000), TGG2 (AT5G25980); evidence: PMID 16640593. Note: The Arabidopsis genome has a family of six myrosinase genes. Myrosinase function is only known for TGG1 and TGG2. TGG1 and TGG2 appear to be functionally redundant. Single mutation of either one of them does not show any difference from the wild type plants in glucosinolate breakdown, when induced by tissue damage. However, double mutant of TGG1 and TGG2 has undetectable myrosinase activity. The developmental decreases of glucosinolate during senescence and germination are independent of TGG1 and TGG2. The Arabidopsis TGG1 and TGG2 myrosinases are soluble proteins.
- an α L-rhamnoside + H2O => β-L-rhamnopyranose + a non rhamnosylated rhamnosyl acceptor (EC 3.2.1.40; 3.2.1.40-RXN)
   enzyme: alpha-L-rhamnosidase, encoded by AT5G57700
- a 1,4-α-D-glucan + n H2O => n 1,4-α-D-glucan (EC 3.2.1.1; ALPHA-AMYL-RXN)
   enzyme: alpha-amylase, encoded by AT1G76130, AT4G25000, AT1G69830
- an inulin + H2O => D-fructofuranose + an inulin (EC 3.2.1.153; 3.2.1.153-RXN)
   enzyme: inulinase, encoded by AT5G11920
   enzyme: fructan beta-(2,1)-fructosidase, encoded by AT1G20225, AT1G76020
- starch + n H2O => a large-branched glucan (EC 3.2.1.1; RXN-1823)
   enzyme: alpha-amylase, encoded by AT1G76130, AT4G25000, AT1G69830
- a glycogen + n H2O => n maltodextrin (EC 3.2.1.68; RXN-4301)
   enzyme: isoamylase, encoded by AT2G39930. Note: ISA1 is an isoamylase in the model plant Arabidopsis thaliana col. ISA1 and ISA2 appear to play a role in starch biosynthesis whereas ISA3 seems to participate in starch degradation [PMID 15743447, 16495218]. isa1 mutants have an altered amylopectin structure and an increased level of an abnormal soluble polysaccharide called phytoglycogen [PMID 15849301, 15743447].
- cellulose + H2O => 2 cellodextrin (EC 3.2.1.4; RXN-2043)
   enzyme: cellulase, encoded by AT3G26140, AT3G57240, AT1G48930, AT3G43860, AT4G23560, AT4G02290, AT1G65610, AT4G39010, AT2G44560, AT2G44540, AT1G19940, AT1G64390, AT3G42155, AT4G11050, BGL2 (AT3G57260), AT4G24260, AT2G44570, AT3G42153, AT4G38990, AT1G13130, AT4G39000, AT1G02800, AT2G32990, AT1G70710, AT2G44550, AT1G75680, AT3G26130, AT1G23210, AT4G09740, AT1G71380, AT1G22880
   enzyme: 1,4-β-D-glucan 4-glucanohydrolase, encoded by KOR (AT5G49720); evidence: PMID 11351091. Note: The kor mutants accumulate less cellulose suggesting that endo-1,4-beta-glucanase is required for cellulose synthesis.
- an α-N-acetylneuraminate-(2→8)-α-N-acetylneuraminate-glycoside + H2O => an N-acetyl-α-D-neuraminate glycoside + N-acetylneuraminate (EC 3.2.1.129; 3.2.1.129-RXN)
   enzyme: Flavonol synthase/flavanone 3-hydroxylase, encoded by FLS (AT5G08640); evidence: PMID 9112784, 12126705. Note: The gene encoding the flavonol synthase (FLS) involved in flavonoid biosynthesis was identified in Arabidopsis thaliana [PMID 9112784]. The enzyme was recombinant expressed in E. coli and characterized. The purified enzyme catalyzed the formation of quercetin and kaempferol from its corresponding dihydroflavonol precursors [PMID 12126705].
   enzyme: endo-alpha-sialidase, encoded by AT5G43935, AT5G63600, AT5G63595
- a β-D-galactoside + H2O => a non galactosylated galactose acceptor + D-galactopyranose (EC 3.2.1.23; 3.2.1.23-RXN)
   enzyme: beta-galactosidase, encoded by AT3G52840, AT4G35010, AT4G26140, AT1G31740, AT3G13750, AT1G45130, AT1G72990, AT2G16730, AT3G53050, AT2G04062, AT5G63810, AT3G53065, AT5G63800, AT1G77410, AT3G53075, AT2G32810, AT3G53080, AT4G38590, AT5G56870, AT3G53070, AT2G28470, AT3G54440, AT5G20710, AT2G04060, AT4G36360
- a β-D-fructofuranoside + H2O => β-D-fructofuranose + a glycoside (EC 3.2.1.26; RXN-9985)
   enzyme: beta-fructofuranosidase, encoded by AT3G52600, AT1G72000, AT1G12240, AT3G06500, AT4G34860, AT1G22650, AT3G13784, AT1G62660, AT3G05820
   enzyme: neutral/alkaline invertase, encoded by CINV2 (AT4G09510); evidence: PMID 17220200. Note: CINV2 appears to function as a neutral invertase based on the phenotype of a cinv1/cinv2 double mutant ([PMID 19470642] cf [PMID 17220200]). It is predicted to be a cytosolic enzyme. CINV1, CINV2, and possibly other cytosolic invertases may play an important role in supplying carbon from sucrose to non-photosynthetic tissues [PMID 19470642].
   enzyme: Alkaline/neutral invertase CINV1, encoded by CINV1 (AT1G35580); located in cytosol, nucleus, membrane; evidence: PMID 17220200, 21441406, 19470642. Note: CINV1 functions as an alkaline/neutral invertase in in vitro assays and plants with a mutation in the CINV1 gene have reduced invertase activity [PMID 17220200, 21441406]. The question of whether this enzyme should be categorized as neutral or alkaline has not yet been conclusively determined because different pH optima were reported in two different papers. One falls in the neutral range (pH 7.0-8.0) [PMID 17220200] while the other falls into the alkaline range (pH ~9.5) [PMID 21441406]. However, the Km values for sucrose reported in the two papers are quite similar: (~9.9 mM) [PMID 17220200] and (8.4 mM) [PMID 21441406]. The enzyme appears to be primarily cytosolic, but can also be detected in the nucleus and at membranes when expressed as an RFP fusion protein [PMID 17220200]. CINV1, CINV2, and possibly other cytosolic invertases may play an important role in supplying carbon from sucrose to non-photosynthetic tissues [PMID 19470642]. atinvg mutants have reduced root growth, reduced invertase activity, and increased expression of antioxidant genes under basal conditions. The levels of CINV1 / A/N-InvG transcripts rise in response to a hydrogen peroxide treatment [PMID 21441406]. These findings suggest that A/N-InvG may play a role in maintaining reactive oxygen species homeostasis in Arabidopsis cells [PMID 21441406]. CINV1 / A/N-INVG has been shown to interact with PIP5K9, a phosphatidylinositol monophosphate kinase [PMID 17220200].
   enzyme: neutral invertase, encoded by A/N-InvA (AT1G56560); located in mitochondrion; evidence: PMID 21441406. Note: A/N-InvA is a neutral invertase that breaks sucrose down into D-fructose and α-D-glucopyranose, based on in vitro assays using recombinant A/N-InvA and on enzyme assays performed using atinva mutants [PMID 21441406]. A/N-InvA is member of the larger family of alkaline/neutral invertases (GH100). GFP-tagged A/N-InvA localizes to the mitochondria. It is unclear what role the enzyme plays in that compartment, but it might be involved in interactions with mitochrondrial-associated hexokinases [PMID 21441406]. atinva mutants have reduced root growth, reduced invertase activity, and increased expression of antioxidant genes under basal conditions. The levels of A/N-InvA transcripts rise in response to a hydrogen peroxide treatment. These findings suggest that A/N-InvA may play a role in maintaining reactive oxygen species homeostasis in Arabidopsis cells [PMID 21441406].
   enzyme: cell wall invertase, encoded by cwINV4 (AT2G36190); located in cell wall (sensu Viridiplantae); evidence: PMID 19861655. Note: cwINV4 appears to function as a cell wall invertase based on the phenotype of cwinv4 mutants [PMID 19861655]. In addition, visualization of a cwINV4:GFP fusion protein provided some evidence of a cell wall localization for the protein [PMID 19861655]. cwINV4 transcripts are expressed at high levels in lateral and median nectaries and this enzyme plays an important role in nectar production [PMID 19861655].
   enzyme: Beta-fructofuranosidase, insoluble isoenzyme CWINV1, encoded by AT3G13790
   enzyme: Alkaline/neutral invertase E, chloroplastic, encoded by A/N-InvE (AT5G22510); located in chloroplast; evidence: PMID 20304912, 18034262. Note: A/N-INV-E is an alkaline/neutral invertase based on in vitro assays using recombinant protein [PMID 20304912] and experiments performed with inve (SALK_138953) mutants [PMID 18034262]. Recombinant A/N-InvE cannot hydrolyze other disaccharides (maltose, lactose, trehalose, cellobiose, and galactinol) in vitro [PMID 20304912]. Fluorescently-tagged A/N-InvE localizes to the chloroplast [PMID 18034262]. Therefore, a truncated version of the protein lacking the putative signal peptide was used for the in vitro assays [PMID 20304912]. A/N-InvE is implicated in the development of the photosynthetic apparatus and nitrogen assimilation in seedlings [PMID 20304912]. inve mutants also have reduced starch contents suggesting that this enzyme might be involved in carbohydrate storage and/or remobilization processes and may play a role in inter-organeller carbon flows [PMID 18034262].
